HPSE2
Organism: Homo sapiens
Identifier: Q8WWQ2
Protein name: Inactive heparanase-2

Regulation collected from pathway and interaction resources:
AR (Androgen receptor) regulates transcription of HPSE2 [HTRIdb; PMID 20610535]
BTF3 (Transcription factor BTF3) induces transcription of HPSE2 [TRRUST; PMID 17312387]
FOXP3 (Forkhead box protein P3) regulates transcription of HPSE2 [HTRIdb; PMID 20554955]

Intercellular roles and location: ecm, ecm regulator, secreted, secreted enzyme, secreted peptidase
NetPath pathways: Thymic stromal lymphopoietin (TSLP)